Relations of Homo sapiens 3-Hydroxy-2,6-dimethyl-5-methylene-heptanoyl-CoA in Recon X, through Pathway Commons
These relations were computed from reaction records, so a cited paper may support only one of the underlying steps.

3-Hydroxy-2,6-dimethyl-5-methylene-heptanoyl-CoA is produced from cis-2-Methyl-5-isopropylhexa-2,5-dienoyl-CoA; trans-2-Methyl-5-isopropylhexa-2,5-dienoyl-CoA.
3-Hydroxy-2,6-dimethyl-5-methylene-heptanoyl-CoA is used to produce cis-2-Methyl-5-isopropylhexa-2,5-dienoyl-CoA; trans-2-Methyl-5-isopropylhexa-2,5-dienoyl-CoA.